IKBIP: pathway-derived functional interactions
Reactome functional interaction network. Organism: Homo sapiens.

- IKBIP is functionally linked, without direction, to [same complex, shared input] CHUK, IKBKB.